dTMP de novo biosynthesis (mitochondrial) (MetaCyc pathway; reactions matched in BKMS-react)

- dihydrofolate reductase (EC 1.5.1.3) [Homo sapiens DHFR2, DHFR; Mus musculus Dhfr; Saccharomyces cerevisiae S288C DFR1; Escherichia coli K-12 folA, folM; Arabidopsis thaliana THY-1, THY-2; Bacillus subtilis subsp. subtilis str. 168 dfrA]; pteridine reductase (EC 1.5.1.33); 6,7-dihydropteridine reductase (EC 1.5.1.34) [Homo sapiens QDPR; Mus musculus Qdpr; Escherichia coli K-12 nfsB]; methylenetetrahydrofolate dehydrogenase (NADP+) (EC 1.5.1.5) [Homo sapiens MTHFD1, MTHFD2L; Mus musculus Mthfd1, Mthfd2l; Saccharomyces cerevisiae S288C ADE3, MIS1; Escherichia coli K-12 folD; Arabidopsis thaliana FOLD1, FOLD2, FOLD3, FOLD4; Bacillus subtilis subsp. subtilis str. 168 folD]; dihydromonapterin reductase (EC 1.5.1.50) [Escherichia coli K-12 folM]; methylenetetrahydrofolate reductase (NADPH) (EC 1.5.1.53) [Homo sapiens MTHFR; Mus musculus Mthfr; Saccharomyces cerevisiae S288C MET13]: 5,6,7,8-tetrahydrofolate + NADP+ = 7,8-dihydrofolate + NADPH + H+
   note: NADH (see R00936); natural substrates
   ids: KEGG R00939; MetaCyc DIHYDROFOLATEREDUCT-RXN,RXN-19329; SABIO-RK 100; BRENDA BR36900
- thymidylate synthase (EC 2.1.1.45) [Homo sapiens TYMS; Mus musculus Tyms; Saccharomyces cerevisiae S288C CDC21; Escherichia coli K-12 thyA; Arabidopsis thaliana THY-1, THY-2; Bacillus subtilis subsp. subtilis str. 168 thyA1, thyA2]: 5,10-methylenetetrahydrofolate + dUMP = dihydrofolate + dTMP
   note: natural substrates
   ids: KEGG R02101; MetaCyc THYMIDYLATESYN-RXN; SABIO-RK 88; BRENDA BR43900,BS319728
- glycine hydroxymethyltransferase (EC 2.1.2.1) [Homo sapiens SHMT1, SHMT2; Mus musculus Shmt1, Shmt2; Saccharomyces cerevisiae S288C SHM2, SHM1; Escherichia coli K-12 glyA; Arabidopsis thaliana SHM4, SHM5, SHM6, SHM7, SHM1, SHM2, SHM3; Bacillus subtilis subsp. subtilis str. 168 glyA]: 5,10-methylenetetrahydrofolate + glycine + H2O = tetrahydrofolate + L-serine
   note: natural substrates
   ids: KEGG R00945; MetaCyc GLYOHMETRANS-RXN; SABIO-RK 95; BRENDA BR40573
Gene names in square brackets are Swiss-Prot proteins with that EC number.